Bulik2016 - Regulation of hepatic glucose metabolism (BioModels BIOMD0000000633)

Organism: Rattus norvegicus
Publication: PMID 26935066
Annotated as: GO:0055085, GO:0006468, GO:0010906

Bulik2016 - Regulation of hepatic glucose metabolism
This model is described in the article:
The relative importance of kinetic mechanisms and variable enzyme abundances for the regulation of hepatic glucose metabolism--insights from mathematical modeling.
Bulik S, Holzhütter HG, Berndt N.
BMC Biol. 2016 Mar; 14: 15
Abstract:
Adaptation of the cellular metabolism to varying external conditions is brought about by regulated changes in the activity of enzymes and transporters. Hormone-dependent reversible enzyme phosphorylation and concentration changes of reactants and allosteric effectors are the major types of rapid kinetic enzyme regulation, whereas on longer time scales changes in protein abundance may also become operative. Here, we used a comprehensive mathematical model of the hepatic glucose metabolism of rat hepatocytes to decipher the relative importance of different regulatory modes and their mutual interdependencies in the hepatic control of plasma glucose homeostasis.Model simulations reveal significant differences in the capability of liver metabolism to counteract variations of plasma glucose in different physiological settings (starvation, ad libitum nutrient supply, diabetes). Changes in enzyme abundances adjust the metabolic output to the anticipated physiological demand but may turn into a regulatory disadvantage if sudden unexpected changes of the external conditions occur. Allosteric and hormonal control of enzyme activities allow the liver to assume a broad range of metabolic states and may even fully reverse flux changes resulting from changes of enzyme abundances alone. Metabolic control analysis reveals that control of the hepatic glucose metabolism is mainly exerted by enzymes alone, which are differently controlled by alterations in enzyme abundance, reversible phosphorylation, and allosteric effects.In hepatic glucose metabolism, regulation of enzyme activities by changes of reactants, allosteric effects, and reversible phosphorylation is equally important as changes in protein abundance of key regulatory enzymes.

Compartments: ext (size 1) GO:0005576; cyto (size 1) GO:0005829; er (size 1) GO:0005783; mito (size 1) GO:0005739

Species
- glc_ext [ext]: initial 4; CHEBI:17234
- lac_ext [ext]: initial 1; CHEBI:24996
- glc [cyto]: initial 4.92256; CHEBI:17234
- glc6p [cyto]: initial 0.18993; KEGG C00092
- glc1p [cyto]: initial 0.0117241; KEGG C00103
- udpglc [cyto]: initial 0.340724; KEGG C00029
- glyglc [cyto]: initial 17.6333; KEGG C00369. This is referred to as Glyc in the paper but glyglc in the model.
- fru6p [cyto]: initial 0.056979; KEGG C00085
- fru16bp [cyto]: initial 0.000808172; KEGG C00354
- fru26bp [cyto]: initial 0.000540214; KEGG C00665
- gap [cyto]: initial 0.00190705; KEGG C00118
- dhap [cyto]: initial 0.0419591; KEGG C00111
- bpg13 [cyto]: initial 0.00108806; CHEBI:89363. This is referred to as bpg13 in the model but 13P2G in the paper.
- pg3 [cyto]: initial 0.306393; KEGG C00197. 3-phosphoglycerate is referred to as pg3 in the model and 3PG in the paper.
- pg2 [cyto]: initial 0.0293762; KEGG C00631. 2-phosphoglycerate is referred to as pg2 in the model and 2PG in the paper.
- pep [cyto]: initial 0.0499395; KEGG C00074
- pyr [cyto]: initial 0.0852149; KEGG C00022
- oa [cyto]: initial 0.0243963; KEGG C00036
- lac [cyto]: initial 0.678772; CHEBI:24996
- mal [cyto]: initial 0.719657; KEGG C00149
- cit [cyto]: initial 0.75; KEGG C00158
- h [cyto]: initial 0.0001; KEGG C00080
- co2_mito [mito]: initial 5; KEGG C00011
- oa_mito [mito]: initial 0.000464731; KEGG C00036
- pep_mito [mito]: initial 0.000111192; KEGG C00074
- pyr_mito [mito]: initial 0.132228; KEGG C00022
- mal_mito [mito]: initial 1.30359; KEGG C00149
- p_mito [mito]: initial 8; KEGG C00009
- h_mito [mito]: initial 6e-05; KEGG C00080
- glc_er [er]: initial 4.92256; CHEBI:17234
- glc6p_er [er]: initial 0.18993; KEGG C00092
- atp [cyto]: initial 3.25; KEGG C00002
- adp [cyto]: initial 0.5; KEGG C00008
- amp [cyto]: initial 0.16; KEGG C00020
- utp [cyto]: initial 0.744701; KEGG C00075
- udp [cyto]: initial 0.114571; KEGG C00015
- gtp [cyto]: initial 0.693339; KEGG C00044
- gdp [cyto]: initial 0.106668; KEGG C00035
- pp [cyto]: initial 0.008; KEGG C00013
- p [cyto]: initial 5; KEGG C00009
- p_er [cyto]: initial 5; KEGG C00009
- co2 [cyto]: initial 5; KEGG C00011
- nad [cyto]: initial 1.13; KEGG C00003
- nadh [cyto]: initial 0.001; KEGG C00004
- atp_mito [mito]: initial 17.5; KEGG C00002
- adp_mito [mito]: initial 7.5; KEGG C00008
- gtp_mito [mito]: initial 0.559996; KEGG C00044
- gdp_mito [mito]: initial 0.240004; KEGG C00035
- nadh_mito [mito]: initial 0.004; KEGG C00004
- nad_mito [mito]: initial 0.046; KEGG C00003

Reactions
1. ALD: fru16bp [cyto] <=> gap [cyto] + dhap [cyto]
   rate = v_ALD
   KEGG R01068
   carried out by aldolase
2. EN: pg2 [cyto] <=> pep [cyto]
   rate = v_EN
   KEGG R00658
   carried out by enolase complex (phosphopyruvate hydratase complex)
3. FBP1: fru16bp [cyto] <=> fru6p [cyto]
   rate = v_FBP1
   KEGG R00762
   carried out by fructose-1-6-bisphosphatase 1
4. GAPDH: gap [cyto] <=> bpg13 [cyto]
   rate = v_GAPDH
   KEGG R01061
   carried out by glyceraldehyde-3-phosphate dehydrogenase
5. GK: glc [cyto] <=> glc6p [cyto]
   rate = v_GK
   KEGG R00299
   carried out by glucokinase
6. GLCT_ER: glc [cyto] <=> glc_er [er]
   rate = v_GLCT_ER
   GO:1904659
   glucose membrane transporter for endoplasmic reticulum
7. GLUT2: (nothing) => glc [cyto]
   rate = v_GLUT2
   GO:1904659
   glucose membrane transporter
8. GP: glyglc [cyto] <=> glc1p [cyto]
   rate = v_GP
   KEGG R02111
   carried out by glycogen phosphorylase
9. G6P_ER: glc6p_er [er] <=> glc_er [er]
   rate = v_G6P_ER
   KEGG R00303
   glucose-6-phosphatase
10. GPI: glc6p [cyto] <=> fru6p [cyto]
   rate = v_GPI
   KEGG R00771
   carried out by glucose-6-phosphate isomerase
11. G1PI: glc1p [cyto] <=> glc6p [cyto]
   rate = v_G1PI
   KEGG R08639
   carried out by glucose-1-phosphate isomerase. In the paper, this is the name given to the enzyme that transfers a phosphate between carbons 1 and 6, although this enzyme is usually referred to as glucose phosphomutase.
12. G6PT_ER: glc6p [cyto] <=> glc6p_er [er]
   rate = v_G6PT_ER
   GO:0015152
   glucose-6-phosphate transmembrane transport
13. GS: udpglc [cyto] <=> glyglc [cyto] + udp [cyto]
   rate = v_GS
   KEGG R00292
   carried out by glycogen synthase
14. LACT: (nothing) => lac [cyto]
   rate = v_LACT
   GO:0035873
   transport lactate through the membrane
15. LDH: pyr [cyto] <=> lac [cyto]
   rate = v_LDH
   KEGG R00703
   carried out by lactate dehydrogenase
16. MALT: 6 mal_mito [mito] <=> mal [cyto]
   rate = v_MALT
   GO:0071423
   carried out by malate transporter
17. MDH: mal [cyto] <=> oa [cyto]
   rate = v_MDH
   KEGG R00342
   carried out by malate dehydrogenase outside of the mitochondria
18. MDH_mito: mal_mito [mito] <=> oa_mito [mito]
   rate = v_MDH_mito
   KEGG R00342
   carried out by malate dehydrogenase in the mitochondria
19. NDK_GTP: gdp [cyto] <=> gtp [cyto]
   rate = v_NDK_GTP
   KEGG R00330
   carried out by nucleoside diphosphate kinase to make GTP from ATP
20. NDK_UTP: udp [cyto] <=> utp [cyto]
   rate = v_NDK_UTP
   KEGG R00156
   carried out by nucleoside diphosphate kinase to make UTP from ATP.
21. NDK_GTP_mito: gdp_mito [mito] <=> gtp_mito [mito]
   rate = v_NDK_GTP_mito
   KEGG R00330
   carried out by nucleoside diphosphate kinase to make GTP from ATP in the mitochondria
22. PC: pyr_mito [mito] <=> oa_mito [mito]
   rate = v_PC
   KEGG R00344
   carried out by pyruvate carboxylyase
23. PEPCK: oa [cyto] + gtp [cyto] <=> pep [cyto] + gdp [cyto]
   rate = v_PEPCK
   KEGG R00431
   carried out by phosphoenolpyruvate carboxykinase
24. PEPCK_mito: oa_mito [mito] + gtp_mito [mito] <=> pep_mito [mito] + gdp_mito [mito]
   rate = v_PEPCK_mito
   KEGG R00431
   carried out by phosphoenolpyruvate carboxykinase in mitochondria
25. PEPT: 6 pep_mito [mito] <=> pep [cyto]
   rate = v_PEPT
   GO:0089722
   phosphoenolpyruvate transporter
26. PFK1: fru6p [cyto] <=> fru16bp [cyto]
   rate = v_PFK1
   KEGG R00756
   phosphofructokinase 1
27. PFK2: fru6p [cyto] <=> fru26bp [cyto]
   rate = v_PFK2
   KEGG R02732
   phosphofructokinase 2
28. FBP2: fru26bp [cyto] <=> fru6p [cyto]
   rate = v_FBP2
   KEGG R00763
   fructose -2-6-bisphosphatase
29. PGK: bpg13 [cyto] <=> pg3 [cyto]
   rate = v_PGK
   KEGG R01512
   phosphoglycerate kinase 13p2g to 3pg
30. PGM: pg3 [cyto] <=> pg2 [cyto]
   rate = v_PGM
   KEGG R01518
   phosphoglycerate mutase 2 pg to 3 pg
31. PK: pep [cyto] <=> pyr [cyto]
   rate = v_PK
   KEGG R00200
   carried out by pyruvate kinase
32. PyrMalT: 6 mal_mito [mito] + pyr [cyto] <=> 6 pyr_mito [mito] + mal [cyto]
   rate = v_PyrMalT
   GO:1902361, GO:0071423
   mitochondrial pyruvate-malate transmembrane antiporter
33. PyrT: pyr [cyto] <=> 6 pyr_mito [mito]
   rate = v_PyrT
   GO:1901475
   carried out by pyruvate transmembrane transport
34. TPI: dhap [cyto] <=> gap [cyto]
   rate = v_TPI
   KEGG R01015
   carried out by triose phosphate isomerase
35. UGT: utp [cyto] + glc1p [cyto] <=> udpglc [cyto]
   rate = v_UGT
   KEGG R00289
   carried out by uridine diphospho-glucuronosyltransferase

Rules and equations
- ins = ins0 * glc_ext^n_ins / (glc_ext^n_ins + km_glc_ext_ins^n_ins)
- glucagon = glucagon0 * (ONE - glc_ext^n_glucagon / (glc_ext^n_glucagon + km_glc_ext_glucagon^n_glucagon)) + glucagonb
- gamma = O5 * (ONE + glucagon^n_glucagon_gamma / (glucagon^n_glucagon_gamma + km_glucagon_gamma^n_glucagon_gamma) - ins^n_ins_gamma / (ins^n_ins_gamma + km_ins_gamma^n_ins_gamma))
- gamma_fbp1 = gamma
- gamma_gp = gamma
- gamma_gs = gamma
- gamma_pfk2 = gamma
- gamma_fbp2 = gamma
- gamma_pk = gamma
- v_ALD = vmax_ald * (fru16bp - gap * dhap / keq_ald) / (ONE + fru16bp / km_fru16bp_ald + (ONE + gap / km_gap_ald) * (ONE + dhap / km_dhap_ald) - ONE)
- v_EN = vmax_en * (pg2 - pep / keq_en) / (ONE + pg2 / km_pg2_en + pep / km_pep_en)
- v_fbp1_native = fru16bp / (fru16bp + km_fru16bp_fbp1_native) / ((ONE + (fru26bp / ki_fru26bp_fbp1)^n_fbp1) * (ONE + (amp / ki_amp_fbp1)^n_amp_fbp1))
- v_fbp1_phospho = fru16bp / (fru16bp + km_fru16bp_fbp1_phospho) / ((ONE + (fru26bp / ki_fru26bp_fbp1)^n_fbp1) * (ONE + (amp / ki_amp_fbp1)^n_amp_fbp1))
- v_FBP1 = vmax_fbp1 * ((ONE - gamma_fbp1) * v_fbp1_native + gamma_fbp1 * v_fbp1_phospho)
- v_GAPDH = vmax_gapdh * (nad * gap * p - bpg13 * nadh / keq_gapdh) / ((ONE + nad / km_nad_gapdh) * (ONE + gap / km_gap_gapdh) * (ONE + p / km_p_gapdh) + (ONE + nadh / km_nadh_gapdh) * (ONE + bpg13 / km_bpg13_gapdh) - ONE)
- vmax_gk = v0_gk * glc^n2_gk / (glc^n2_gk + ka_glc_gk^n2_gk) * (ONE - f_gk * fru6p / (fru6p + ki_fru6p_gk))
- v_GK = vmax_gk * atp / (atp + km_atp_gk) * glc^n_gk / (glc^n_gk + km_glc_gk^n_gk)
- v_GLUT2 = vmax_glut2 * (glc_ext - glc) / (ONE + glc_ext / km_glc_ext_glut2 + glc / km_glc_glut2)
- v_GLCT_ER = vmax_glct_er * (glc - glc_er) / (ONE + glc / km_glc_glct_er + glc_er / km_glc_er_glct)
- vmax_gp = v0_gp * glyglc / store
- vmax_gp_native = amp / (amp + ka_amp_gp_native) / (km_glyglc_gp_native * km_p_gp_native)
- km_glc1p_gp_native = k0_glc1p_gp * (ONE - amp / (amp + ka_amp_glc1p_gp))
- vmax_gp_phospho = amp / (amp + ka_amp_gp_phospho) / (km_glyglc_gp_phospho * km_p_gp_phospho)
- v_gp_native = vmax_gp_native * (glyglc * p - glc1p / keq_gp) / ((ONE + glyglc / km_glyglc_gp_native) * (ONE + p / km_p_gp_native) + ONE + glc1p / km_glc1p_gp_native - ONE)
- v_gp_phospho = vmax_gp_phospho * (glyglc * p - glc1p / keq_gp) / ((ONE + glyglc / km_glyglc_gp_phospho) * (ONE + p / km_p_gp_phospho) + ONE + glc1p / km_glc1p_gp_phospho - ONE)
- v_GP = vmax_gp * ((ONE - gamma_gp) * v_gp_native + gamma_gp * v_gp_phospho)
- v_G6P_ER = vmax_g6p_er * glc6p_er / (glc6p_er + km_glc6p_er_g6p_er)
- v_GPI = vmax_gpi * (glc6p - fru6p / keq_gpi) / (ONE + glc6p / km_glc6p_gpi + fru6p / km_fru6p_gpi)
- v_G1PI = vmax_g1pi * (glc1p - glc6p / keq_g1pi) / (ONE + glc6p / km_glc6p_g1pi + glc1p / km_glc1p_g1pi)
- v_G6PT_ER = vmax_g6pt_er * (glc6p - glc6p_er) / (ONE + glc6p / km_glc6p_g6pt_er + glc6p_er / km_glc6p_er_g6pt_er)
- vmax_gs = v0_gs * (store - glyglc) / (store - glyglc + store * O1)
- km_udpglc_gs_native = kb_udpglc_gs_native + k0_udpglc_gs_native * (ONE - glc6p / (glc6p + ka_glc6p_gs_native))
- km_udpglc_gs_phospho = kb_udpglc_gs_phospho + k0_udpglc_gs_phospho * (ONE - glc6p / (glc6p + ka_glc6p_gs_phospho))
- v_gs_native = udpglc / (udpglc + km_udpglc_gs_native)
- v_gs_phospho = udpglc / (udpglc + km_udpglc_gs_phospho)
- v_GS = vmax_gs * ((ONE - gamma_gs) * v_gs_native + gamma_gs * v_gs_phospho)
- v_LACT = vmax_lact * (lac_ext - lac) / (ONE + lac / km_lac_lact + lac_ext / km_lac_ext_lact)
- v_LDH = vmax_ldh * (pyr * nadh - lac * nad / keq_ldh) / ((ONE + nadh / km_nadh_ldh) * (ONE + pyr / km_pyr_ldh) + (ONE + nad / km_nad_ldh) * (ONE + lac / km_lac_ldh) - ONE)
- v_MALT = vmax_malt * (mal_mito * p - mal * p_mito) / ((ONE + mal_mito / km_mal_mito_malt) * (ONE + p / km_p_malt) + (ONE + mal / km_mal_malt) * (ONE + p_mito / km_p_mito_malt) - ONE)
- v_MDH = vmax_mdh * (mal * nad - oa * nadh / keq_mdh) / ((ONE + mal / km_mal_mdh) * (ONE + nad / km_nad_mdh) + (ONE + nadh / km_nadh_mdh) * (ONE + oa / km_oa_mdh) - ONE)
- v_MDH_mito = vmax_mdh_mito * (mal_mito * nad_mito - oa_mito * nadh_mito / keq_mdh_mito) / ((ONE + mal_mito / km_mal_mito_mdh_mito) * (ONE + nad_mito / km_nad_mito_mdh_mito) + (ONE + nadh_mito / km_nadh_mito_mdh_mito) * (ONE + oa_mito / km_oa_mito_mdh_mito) - ONE)
- v_NDK_GTP = vmax_ndk_gtp * (atp * gdp - gtp * adp / keq_ndk) / ((ONE + atp / km_atp_ndk) * (ONE + gdp / km_gdp_ndk) + (ONE + adp / km_adp_ndk) * (ONE + gtp / km_gtp_ndk) - ONE)
- v_NDK_UTP = vmax_ndk_utp * (atp * udp - utp * adp / keq_ndk) / ((ONE + atp / km_atp_ndk) * (ONE + udp / km_udp_ndk) + (ONE + adp / km_adp_ndk) * (ONE + utp / km_utp_ndk) - ONE)
- v_NDK_GTP_mito = vmax_ndk_gtp_mito * (atp_mito * gdp_mito - gtp_mito * adp_mito / keq_ndk) / ((ONE + atp_mito / km_atp_mito_ndk) * (ONE + gdp_mito / km_gdp_mito_ndk) + (ONE + adp_mito / km_adp_mito_ndk) * (ONE + gtp_mito / km_gtp_mito_ndk) - ONE)
- v_PC = vmax_PC * (atp_mito * pyr_mito * co2_mito - oa_mito * adp_mito * p_mito / keq_pc) / ((atp_mito + km_atp_mito_pc) * (pyr_mito + km_pyr_mito_pc) * (co2_mito + km_co2_mito_pc))
- v_PEPCK = vmax_pepck * (oa * gtp - pep * gdp * co2 / keq_pepck) / ((ONE + oa / km_oa_pepck) * (ONE + gtp / km_gtp_pepck) + (ONE + pep / km_pep_pepck) * (ONE + gdp / km_gdp_pepck) * (ONE + co2 / km_co2_pepck) - ONE)
- v_PEPCK_mito = vmax_pepck_mito * (oa_mito * gtp_mito - pep_mito * gdp_mito * co2_mito / keq_pepck_mito) / ((ONE + oa_mito / km_oa_mito_pepck_mito) * (ONE + gtp_mito / km_gtp_mito_pepck_mito) + (ONE + pep_mito / km_pep_mito_pepck_mito) * (ONE + gdp_mito / km_gdp_mito_pepck_mito) * (ONE + co2_mito / km_co2_mito_pepck_mito) - ONE)
- keq_pept = exp(M1 * Vmm * F / (R * T))
- v_PEPT = vmax_pept * (pep_mito - pep / keq_pept) / (ONE + pep / km_pep_pept + pep_mito / km_pep_mito_pept)
- km_atp_pfk1 = k0_atp_pfk1_km_atp * fru26bp / (fru26bp + ka_fru26bp_pfk1_km_atp)
- ki_atp_pfk1 = ki0_atp_pfk1 * (ONE + f_fru26bp_pfk1_ki_atp * fru26bp / (fru26bp + ka_fru26bp_pfk1_ki_atp))
- km_fru6p_pfk1 = k0_fru6p_pfk1_km_fru6p * (ONE + atp / ki_atp_pfk1_km_fru6p) * (ONE + cit / ki_cit_pfk1_km_fru6p) * (ONE - f_amp_pfk1_km_fru6p * amp^n_amp_pfk1_km_fru6p / (amp^n_amp_pfk1_km_fru6p + ka_amp_pfk1_km_fru6p^n_amp_pfk1_km_fru6p)) * (ONE - f_p_pfk1_km_fru6p * p / (p + ka_p_pfk1_km_fru6p)) * (ONE - f_fru26bp_pfk1_km_fru6p * fru26bp^n_fru26bp_pfk1_km_fru6p / (fru26bp^n_fru26bp_pfk1_km_fru6p + ka_fru26bp_pfk1_km_fru6p^n_fru26bp_pfk1_km_fru6p))
- n_fru6p_pfk1 = (n0_pfk1_n_fru6p + atp^n_atp_pfk1_n_fru6p / (atp^n_atp_pfk1_n_fru6p + ki_atp_pfk1_n_fru6p^n_atp_pfk1_n_fru6p)) * (ONE - f_amp_pfk1_n_fru6p * amp^n_amp_pfk1_n_fru6p / (amp^n_amp_pfk1_n_fru6p + ka_amp_pfk1_n_fru6p^n_amp_pfk1_n_fru6p)) * (ONE + f_cit_pfk1_n_fru6p * cit^n_cit_pfk1_n_fru6p / (cit^n_cit_pfk1_n_fru6p + ki_cit_pfk1_n_fru6p^n_cit_pfk1_n_fru6p)) * (ONE - f_p_pfk1_n_fru6p * p^n_p_pfk1_n_fru6p / (p^n_p_pfk1_n_fru6p + ka_p_pfk1_n_fru6p^n_p_pfk1_n_fru6p)) * (ONE - f_fru26bp_pfk1_n_fru6p * fru26bp^n_fru26bp_pfk1_n_fru6p / (fru26bp^n_fru26bp_pfk1_n_fru6p + ka_fru26bp_pfk1_n_fru6p^n_fru26bp_pfk1_n_fru6p))
- v_PFK1 = vmax_pfk1 * atp / (atp + km_atp_pfk1) * (ONE - atp^ni_pfk1 / (atp^ni_pfk1 + ki_atp_pfk1^ni_pfk1)) * fru6p^n_fru6p_pfk1 / (fru6p^n_fru6p_pfk1 + km_fru6p_pfk1^n_fru6p_pfk1)
- v_pfk2_native = fru6p^n_fru6p_pfk2_native / (fru6p^n_fru6p_pfk2_native + km_fru6p_pfk2_native^n_fru6p_pfk2_native) * atp / (atp + km_atp_pfk2_native) * (ONE - n0_pfk2 * pep / (pep + ki_pep_pfk2))
- v_pfk2_phospho = fru6p^n_fru6p_pfk2_phospho / (fru6p^n_fru6p_pfk2_phospho + km_fru6p_pfk2_phospho^n_fru6p_pfk2_phospho) * atp / (atp + km_atp_pfk2_phospho) * (ONE - n0_pfk2 * pep / (pep + ki_pep_pfk2))
- v_PFK2 = vmax_pfk2 * ((ONE - gamma_pfk2) * v_pfk2_native + gamma_pfk2 * v_pfk2_phospho)
- v_fbp2_native = fru26bp / (fru26bp + km_fru26bp_fbp2_native) / (ONE + fru6p / ki_fru6p_fbp2_native)
- v_fbp2_phospho = f_fbp2_phospho * fru26bp / (fru26bp + km_fru26bp_fbp2_phospho) / (ONE + fru6p / ki_fru6p_fbp2_phospho)
- v_FBP2 = vmax_fbp2 * ((ONE - gamma_fbp2) * v_fbp2_native + gamma_fbp2 * v_fbp2_phospho)
- v_PGK = vmax_pgk * (adp * bpg13 - atp * pg3 / keq_pgk) / ((ONE + adp / km_adp_pgk) * (ONE + bpg13 / km_bpg13_pgk) + (ONE + atp / km_atp_pgk) * (ONE + pg3 / km_pg3_pgk) - ONE)
- v_PGM = vmax_pgm * (pg3 - pg2 / keq_pgm) / (ONE + pg3 / km_pg3_pgm + pg2 / km_pg2_pgm)
- v_pk_native = pep / (pep + km_pep_pk_native * (ONE + atp / ki_atp_pk_native) * (ONE - fru16bp / (fru16bp + ka_fru16bp_pk_native))) * adp / (adp + km_adp_pk_native)
- v_pk_phospho = pep^n_pk_phospho / (pep^n_pk_phospho + (km_pep_pk_phospho * (ONE + atp / ki_atp_pk_phospho) * (ONE - fru16bp / (fru16bp + ka_fru16bp_pk_phospho)))^n_pk_phospho) * adp / (adp + km_adp_pk_phospho)
- v_PK = vmax_pk * ((ONE - gamma_pk) * v_pk_native + gamma_pk * v_pk_phospho)
- v_PyrMalT = vmax_pyrmalt * (mal_mito * pyr - mal * pyr_mito) / ((ONE + mal_mito / km_mal_mito_pyrmalt) * (ONE + pyr / km_pyr_pyrmalt) + (ONE + mal / km_mal_pyrmalt) * (ONE + pyr_mito / km_pyr_mito_pyrmalt) - ONE)
- v_PyrT = vmax_pyrt * (pyr * h - pyr_mito * h_mito) / (ONE + pyr / km_pyr_pyrt + pyr_mito / km_pyr_mito_pyrt)
- v_TPI = vmax_tpi * (dhap - gap / keq_tpi) / (ONE + dhap / km_dhap_tpi + gap / km_gap_tpi)
- v_UGT = vmax_ugt * (utp * glc1p - udpglc * pp / keq_ugt) / ((ONE + utp / km_utp_ugt) * (ONE + glc1p / km_glc1p_ugt) + (ONE + udpglc / km_udpglc_ugt) * (ONE + pp / km_pp_ugt) - ONE)

Parameters
Vmm = -0.155 volt; ONE = 1; O5 = 0.5; M1 = -1; O1 = 0.1; F = 96490 joule volt^-1 mole^-1; R = 8.3 joule kelvin^-1 mole^-1; T = 293 kelvin; vmax_ald = 7.78e+08 3600*second^-1; keq_ald = 0.099 metre^-3 mole; km_fru16bp_ald = 0.004 metre^-3 mole; km_gap_ald = 0.48 metre^-3 mole
km_dhap_ald = 0.38 metre^-3 mole; vmax_en = 1.94e+10 3600*second^-1; keq_en = 1.7; km_pg2_en = 0.14 metre^-3 mole; km_pep_en = 0.31 metre^-3 mole; vmax_fbp1 = 29200 metre^-3 mole 3600*second^-1; km_fru16bp_fbp1_native = 0.0029 metre^-3 mole; ki_fru26bp_fbp1 = 0.00113 metre^-3 mole; n_fbp1 = 1.26; ki_amp_fbp1 = 0.023 metre^-3 mole; n_amp_fbp1 = 2.43; km_fru16bp_fbp1_phospho = 0.0019 metre^-3 mole
vmax_gapdh = 2.92e+08 3600*second^-1 metre^6 mole^-2; keq_gapdh = 0.0001 metre^3 mole^-1; km_nad_gapdh = 0.01 metre^-3 mole; km_gap_gapdh = 0.035; km_p_gapdh = 3.8 metre^-3 mole; km_nadh_gapdh = 0.006 metre^-3 mole; km_bpg13_gapdh = 0.01 metre^-3 mole; v0_gk = 10500 metre^-3 mole 3600*second^-1; n_gk = 1.5; ka_glc_gk = 15.9 metre^-3 mole; f_gk = 0.75; ki_fru6p_gk = 0.005 metre^-3 mole
n2_gk = 3.7; km_glc_gk = 9 metre^-3 mole; km_atp_gk = 0.55 metre^-3 mole; vmax_glct_er = 1.94e+10 3600*second^-1; km_glc_glct_er = 1.37 metre^-3 mole; km_glc_er_glct = 1.22 metre^-3 mole; vmax_glut2 = 90.9 3600*second^-1; km_glc_ext_glut2 = 17.3 metre^-3 mole; km_glc_glut2 = 17.3 metre^-3 mole; v0_gp = 129 metre^-3 mole 3600*second^-1; store = 300 metre^-3 mole; keq_gp = 0.21 metre^3 mole^-1
km_glyglc_gp_native = 2.5 metre^-3 mole; km_p_gp_native = 500 metre^-3 mole; ka_amp_gp_native = 0.36 metre^-3 mole; ka_amp_glc1p_gp = 0.5 metre^-3 mole; k0_glc1p_gp = 250 metre^-3 mole; km_glyglc_gp_phospho = 1.8 metre^-3 mole; km_p_gp_phospho = 2.1 metre^-3 mole; km_glc1p_gp_phospho = 0.7 metre^-3 mole; ka_amp_gp_phospho = 0.017 metre^-3 mole; vmax_g6p_er = 457 metre^-3 mole 3600*second^-1; km_glc6p_er_g6p_er = 1.84 metre^-3 mole; vmax_gpi = 1.07e+09 3600*second^-1
keq_gpi = 0.3; km_glc6p_gpi = 0.055 metre^-3 mole; km_fru6p_gpi = 0.12 metre^-3 mole; vmax_g1pi = 7.78e+07 3600*second^-1; keq_g1pi = 16.2; km_glc6p_g1pi = 0.045 metre^-3 mole; km_glc1p_g1pi = 0.67 metre^-3 mole; vmax_g6pt_er = 1.94e+10 3600*second^-1; km_glc6p_g6pt_er = 1.12 metre^-3 mole; km_glc6p_er_g6pt_er = 1.12 metre^-3 mole; v0_gs = 116 metre^-3 mole 3600*second^-1; kb_udpglc_gs_native = 0.2 metre^-3 mole
k0_udpglc_gs_native = 1.4 metre^-3 mole; ka_glc6p_gs_native = 0.007 metre^-3 mole; kb_udpglc_gs_phospho = 0.3 metre^-3 mole; k0_udpglc_gs_phospho = 32 metre^-3 mole; ka_glc6p_gs_phospho = 0.09 metre^-3 mole; vmax_lact = 583 3600*second^-1; km_lac_lact = 2.42 metre^-3 mole; km_lac_ext_lact = 2.42 metre^-3 mole; vmax_ldh = 1.56e+11 3600*second^-1 metre^3 mole^-1; keq_ldh = 9000; km_lac_ldh = 36 metre^-3 mole; km_nad_ldh = 0.11 metre^-3 mole
km_pyr_ldh = 0.15 metre^-3 mole; km_nadh_ldh = 0.015 metre^-3 mole; km_p_mito_malt = 1.41 metre^-3 mole; km_mal_malt = 0.49 metre^-3 mole; km_p_malt = 1.41 metre^-3 mole; km_mal_mito_malt = 0.49 metre^-3 mole; vmax_malt = 1940 3600*second^-1 metre^3 mole^-1; km_oa_mdh = 0.088 metre^-3 mole; km_nadh_mdh = 0.026 metre^-3 mole; km_nad_mdh = 0.114 metre^-3 mole; km_mal_mdh = 1.1 metre^-3 mole; keq_mdh = 3e-05
vmax_mdh = 1.94e+09 3600*second^-1 metre^3 mole^-1; km_oa_mito_mdh_mito = 0.017 metre^-3 mole; km_nadh_mito_mdh_mito = 0.044 metre^-3 mole; km_nad_mito_mdh_mito = 0.06 metre^-3 mole; km_mal_mito_mdh_mito = 0.33 metre^-3 mole; keq_mdh_mito = 3.1e-05; vmax_mdh_mito = 6.97e+11 3600*second^-1 metre^3 mole^-1; vmax_ndk_gtp = 1.94e+11 3600*second^-1 metre^3 mole^-1; keq_ndk = 1; km_atp_ndk = 1.33 metre^-3 mole; km_gdp_ndk = 0.031 metre^-3 mole; km_adp_ndk = 0.042 metre^-3 mole
km_gtp_ndk = 0.15 metre^-3 mole; vmax_ndk_utp = 1.94e+07 3600*second^-1 metre^3 mole^-1; km_udp_ndk = 0.19 metre^-3 mole; km_utp_ndk = 16 metre^-3 mole; vmax_ndk_gtp_mito = 1.94e+07 3600*second^-1 metre^3 mole^-1; km_atp_mito_ndk = 1.66 metre^-3 mole; km_gdp_mito_ndk = 0.036 metre^-3 mole; km_adp_mito_ndk = 0.073 metre^-3 mole; km_gtp_mito_ndk = 0.15 metre^-3 mole; vmax_PC = 3590 metre^-3 mole 3600*second^-1; keq_pc = 6.55; km_atp_mito_pc = 0.14 metre^-3 mole
km_pyr_mito_pc = 0.33 metre^-3 mole; km_co2_mito_pc = 4.2 metre^-3 mole; vmax_pepck = 1e+06 3600*second^-1 metre^3 mole^-1; keq_pepck = 110 metre^-3 mole; km_oa_pepck = 0.024 metre^-3 mole; km_gtp_pepck = 0.021 metre^-3 mole; km_pep_pepck = 0.4 metre^-3 mole; km_gdp_pepck = 0.02 metre^-3 mole; km_co2_pepck = 1.194 metre^-3 mole; vmax_pepck_mito = 1.41e+06 3600*second^-1 metre^3 mole^-1; keq_pepck_mito = 160 metre^-3 mole; km_oa_mito_pepck_mito = 0.0085 metre^-3 mole
km_gtp_mito_pepck_mito = 0.022 metre^-3 mole; km_pep_mito_pepck_mito = 0.4 metre^-3 mole; km_gdp_mito_pepck_mito = 0.02 metre^-3 mole; km_co2_mito_pepck_mito = 1.06 metre^-3 mole; vmax_pept = 194000 3600*second^-1; km_pep_pept = 0.1 metre^-3 mole; km_pep_mito_pept = 0.1 metre^-3 mole; vmax_pfk1 = 76800 metre^-3 mole 3600*second^-1; ni_pfk1 = 4; ka_fru26bp_pfk1_km_atp = 0.0027 metre^-3 mole; k0_atp_pfk1_km_atp = 0.2 metre^-3 mole; ki0_atp_pfk1 = 0.7 metre^-3 mole
f_fru26bp_pfk1_ki_atp = 9; ka_fru26bp_pfk1_ki_atp = 0.54 metre^-3 mole; k0_fru6p_pfk1_km_fru6p = 1.14 metre^-3 mole; ki_atp_pfk1_km_fru6p = 0.6 metre^-3 mole; ki_cit_pfk1_km_fru6p = 3.27 metre^-3 mole; f_amp_pfk1_km_fru6p = 0.77; n_amp_pfk1_km_fru6p = 1.84; ka_amp_pfk1_km_fru6p = 0.1 metre^-3 mole; f_p_pfk1_km_fru6p = 0.85; ka_p_pfk1_km_fru6p = 0.69 metre^-3 mole; f_fru26bp_pfk1_km_fru6p = 0.92; n_fru26bp_pfk1_km_fru6p = 1.2
ka_fru26bp_pfk1_km_fru6p = 0.0045 metre^-3 mole; n0_pfk1_n_fru6p = 3.67; n_atp_pfk1_n_fru6p = 1.59; ki_atp_pfk1_n_fru6p = 0.13 metre^-3 mole; f_amp_pfk1_n_fru6p = 0.4; n_amp_pfk1_n_fru6p = 2.22; ka_amp_pfk1_n_fru6p = 0.086 metre^-3 mole; f_cit_pfk1_n_fru6p = 0.1; n_cit_pfk1_n_fru6p = 4; ki_cit_pfk1_n_fru6p = 0.18 metre^-3 mole; f_p_pfk1_n_fru6p = 0.28; n_p_pfk1_n_fru6p = 4
ka_p_pfk1_n_fru6p = 0.53 metre^-3 mole; f_fru26bp_pfk1_n_fru6p = 0.37; n_fru26bp_pfk1_n_fru6p = 4; ka_fru26bp_pfk1_n_fru6p = 0.0021 metre^-3 mole; vmax_pfk2 = 151 metre^-3 mole 3600*second^-1; n_fru6p_pfk2_native = 1.3; km_fru6p_pfk2_native = 0.015 metre^-3 mole; km_atp_pfk2_native = 0.25 metre^-3 mole; n0_pfk2 = 0.85; ki_pep_pfk2 = 0.25 metre^-3 mole; n_fru6p_pfk2_phospho = 2; km_fru6p_pfk2_phospho = 0.05 metre^-3 mole
km_atp_pfk2_phospho = 0.5 metre^-3 mole; vmax_fbp2 = 549 metre^-3 mole 3600*second^-1; km_fru26bp_fbp2_native = 0.01 metre^-3 mole; ki_fru6p_fbp2_native = 0.0035 metre^-3 mole; f_fbp2_phospho = 1; km_fru26bp_fbp2_phospho = 0.0005 metre^-3 mole; ki_fru6p_fbp2_phospho = 0.01 metre^-3 mole; vmax_pgk = 1.94e+10 3600*second^-1 metre^3 mole^-1; keq_pgk = 1830; km_adp_pgk = 0.35 metre^-3 mole; km_bpg13_pgk = 0.0022 metre^-3 mole; km_atp_pgk = 0.24 metre^-3 mole
km_pg3_pgk = 1.65 metre^-3 mole; vmax_pgm = 1.94e+10 3600*second^-1; keq_pgm = 0.096; km_pg3_pgm = 0.52 metre^-3 mole; km_pg2_pgm = 0.24 metre^-3 mole; vmax_pk = 12800 metre^-3 mole 3600*second^-1; km_pep_pk_native = 0.13 metre^-3 mole; ki_atp_pk_native = 1 metre^-3 mole; ka_fru16bp_pk_native = 0.0078 metre^-3 mole; km_adp_pk_native = 0.25 metre^-3 mole; km_pep_pk_phospho = 5.8 metre^-3 mole; ki_atp_pk_phospho = 0.32 metre^-3 mole
ka_fru16bp_pk_phospho = 0.0095 metre^-3 mole; km_adp_pk_phospho = 0.33 metre^-3 mole; n_pk_phospho = 2.9; vmax_pyrmalt = 19400 3600*second^-1 metre^3 mole^-1; km_mal_mito_pyrmalt = 0.7 metre^-3 mole; km_pyr_pyrmalt = 0.84 metre^-3 mole; km_mal_pyrmalt = 0.7 metre^-3 mole; km_pyr_mito_pyrmalt = 0.84 metre^-3 mole; vmax_pyrt = 1.94e+08 3600*second^-1 metre^3 mole^-1; km_pyr_pyrt = 0.15 metre^-3 mole; km_pyr_mito_pyrt = 0.15 metre^-3 mole; vmax_tpi = 1.94e+08 3600*second^-1
keq_tpi = 0.04545; km_dhap_tpi = 0.59 metre^-3 mole; km_gap_tpi = 0.415 metre^-3 mole; vmax_ugt = 7.78e+09 3600*second^-1 metre^3 mole^-1; keq_ugt = 0.3122; km_utp_ugt = 0.2 metre^-3 mole; km_glc1p_ugt = 0.055 metre^-3 mole; km_udpglc_ugt = 0.06 metre^-3 mole; km_pp_ugt = 0.084 metre^-3 mole; ins0 = 3.1e-06 metre^-3 mole; n_ins = 5.7; km_glc_ext_ins = 7.7 metre^-3 mole
glucagon0 = 5.06e-07 metre^-3 mole; n_glucagon = 5.65; km_glc_ext_glucagon = 4.7 metre^-3 mole; glucagonb = 4e-08 metre^-3 mole; n_ins_gamma = 1.75; km_ins_gamma = 7e-07 metre^-3 mole; n_glucagon_gamma = 3.6; km_glucagon_gamma = 8e-08 metre^-3 mole